A KEGG ortholog group

Pathways:
Phospholipase D signaling pathway (map04072)
Neuroactive ligand-receptor interaction (map04080)
Neuroactive ligand signaling (map04082)
Glutamatergic synapse (map04724)
Taste transduction (map04742)

Functional classification:
KEGG Orthology (KO) > Brite Hierarchies > Protein families: signaling and cellular processes > G protein-coupled receptors
G protein-coupled receptors > Metabotropic glutamate receptor family > Glutamate (metabotropic)

This ortholog is metabotropic glutamate receptor 4.
KEGG ortholog K04607
Symbol: GRM4

Genes in model organisms:
Homo sapiens (human): GRM4
Mus musculus (house mouse): Grm4
Rattus norvegicus (rat): Grm4
Danio rerio (zebrafish): grm4

Cross-references:
GO: 0001642

References:
Tanabe Y et al. A family of metabotropic glutamate receptors. Neuron 8:169-79 (1992) PMID:1309649
